Curated chemical-gene interactions, Comparative Toxicogenomics Database
Organism: organism not stated

The compound results in decreased activity of protein:
- ABCB1, CYP3A4 (PMID 11724091)

Effects on cell and tissue processes:
- the compound results in decreased leukocyte chemotaxis, in Neutrophils (PMID 15586558)
- the compound results in decreased neutrophil extravasation, in Neutrophils (PMID 15586558)

Compound: Erythromycin (MeSH D004917)
